MFS transporter, NRE family, putaive nickel resistance protein
KEGG ortholog K07785
Symbol: nrsD, nreB

[Pathways]
- Two-component system (map02020)

[Functional classification]
- KEGG Orthology (KO) > Brite Hierarchies > Protein families: signaling and cellular processes > Transporters
- Transporters > Major facilitator superfamily (MFS) > Metal transporters > Nickel resistance (Nre) family

[Genes in model organisms]
- Synechocystis sp. PCC 6803: nreB

[Cross-references]
- COG: COG0477
- TC: 2.A.1.31

[References]
- Garcia-Dominguez M et al. A gene cluster involved in metal homeostasis in the cyanobacterium Synechocystis sp. strain PCC 6803. J Bacteriol 182:1507-14 (2000) PMID:10692354 [Synechocystis]
